Category: lethal midline carcinoma of young people
Organism: Homo sapiens
Source: CancerGeneCensus, tumour types somatic

Members (2):
1. BRD3, BRD4